SBML model, repository dchandran/evolvenetworks: Elowitz2000_Repressilator

Organism: Escherichia coli K-12
Publication: PMID 10659856

Repressilator: A synthetic oscillatory network of transcriptional regulators
Citation
Elowitz MB, Leibler S (2000)
A synthetic oscillatory network of transcriptional regulators.
Nature.403 : 335 - 338. http:// www.nature.com/cgi-taf/DynaPage.taf?file=/nature/journal/v403/n6767/full/ 403335a0_fs.html
Description
This file describes the repressilator system.
The authors of this model (see reference) use three transcriptional repressor systems that are not part of any natural biological clock to build an oscillating network that they called the repressilator. The model system was induced in Escherichia coli.
In this system, LacI (variable X is the mRNA, variable PX is the protein) inhibits the tetracycline-resistance transposon tetR (Y, PY describe mRNA and protein). Protein tetR inhibits the gene Cl from phage Lambda (Z, PZ: mRNA, protein),and protein Cl inhibits lacI expression. With appropriate parameter values this system oscillates.
The model is based upon the equations in Box 1 of the paper; however, these equations as printed are dimensionless, and the correct dimensions have been returned to the equations, and the parameters set to reproduce Figure 1C (left).
The original Model was Generated by B.E. Shapiro using Cellerator Version 1.0 update 2.1127 using Mathematica 4.2 for Mac OS X (June 4, 2002), November 27, 2002 12:15:32, using (PowerMac,PowerPC, Mac OS X,MacOSX,Darwin)
Nicolas Le Novere: Corrected version generated by SBMLeditor on Sun Aug 20 00:44:05 BST 2006. Size of cell set to 1; removal of EmptySet species. Ran fine on COPASI 4.0 build 18
Bruce Shapiro: Revised with SBML editor 23 October 2006 20:39 PST. Define default units and correct reactions. The original cellerator reactions while being mathematically correct did not accurately reflect the intent of the authors.' The original notes were mostly removed because they were mostly incorrect in the revised version. Tested with MathSBML 2.6.0
The remainder of this file contains SBML, a type of XML, which will not display properly in some browsers.
biomodels.net

Compartments: cell (size 1) 

Species
- Lactose operon repressor: symbol PX; initial 5; UniProt P03023 lacI
- Tetracycline repressor: symbol PY; initial 0; UniProt P04483 tetR
- Repressor protein CI: symbol PZ; initial 15; UniProt P03034 cI
- transcript LacI: symbol X; initial 0
- transcript TetR: symbol Y; initial 0
- transcript CI: symbol Z; initial 0

Reactions
1. degradation of LacI transcripts: transcript LacI => (nothing)
   rate = X / tau_mRNA
2. degradation of TetR transcripts: transcript TetR => (nothing)
   rate = Y / tau_mRNA
3. degradation of CI transcripts: transcript CI => (nothing)
   rate = Z / tau_mRNA
4. translation of LacI: (nothing) => Lactose operon repressor
   modifier: transcript LacI (raises the rate)
   rate = X * KM * beta / (tau_mRNA * eff)
5. translation of TetR: (nothing) => Tetracycline repressor
   modifier: transcript TetR (raises the rate)
   rate = Y * KM * beta / (tau_mRNA * eff)
6. translation of CI: (nothing) => Repressor protein CI
   modifier: transcript CI (raises the rate)
   rate = Z * KM * beta / (tau_mRNA * eff)
7. degradation of LacI: Lactose operon repressor => (nothing)
   rate = PX * beta / tau_mRNA
8. degradation of TetR: Tetracycline repressor => (nothing)
   rate = PY * beta / tau_mRNA
9. degradation of CI: Repressor protein CI => (nothing)
   rate = PZ * beta / tau_mRNA
10. transcription of LacI: (nothing) => transcript LacI
   modifier: Repressor protein CI (lowers the rate)
   rate = alpha0 * eff / tau_mRNA + alpha * eff * KM^n / (tau_mRNA * (KM^n + PZ^n))
11. transcription of TetR: (nothing) => transcript TetR
   modifier: Lactose operon repressor (lowers the rate)
   rate = alpha0 * eff / tau_mRNA + alpha * eff * KM^n / (tau_mRNA * (KM^n + PX^n))
12. transcription of CI: (nothing) => transcript CI
   modifier: Tetracycline repressor (lowers the rate)
   rate = alpha0 * eff / tau_mRNA + alpha * eff * KM^n / (tau_mRNA * (KM^n + PY^n))

Parameters
beta (Ratio of protein to mRNA decay rates) = 0.2; alpha0 (Leakiness in protein copies per promoter) = 0.25; alpha (Protein copies per promoter) = 250; eff (Translation efficiency, proteins per transcript) = 20; n (Hill Constant) = 2; KM (Number of Repressors, half maximal repression) = 40; tau_mRNA (mRNA half life) = 2